Organism: Homo sapiens
Source: HGNC, mainclass

Members (16):
TRAPPC1, TRAPPC10, TRAPPC11, TRAPPC12, TRAPPC13, TRAPPC14, TRAPPC2, TRAPPC2L, TRAPPC3, TRAPPC3L, TRAPPC4, TRAPPC5, TRAPPC6A, TRAPPC6B, TRAPPC8, TRAPPC9

Category: Trafficking protein particle complex subunits